Reaction: Diacylglycerol(plasmodium,C16:0,C18:0) + CDP-choline = Phosphatidyl choline(plasmodium,C16:0,C18:0) + CMP
Not balanced or not checked.
Compounds:
- Diacylglycerol(plasmodium,C16:0,C18:0) (MNXM1092764; biggM:dag_pf_16_0_18_0)
- CDP-choline (MNXM1103046; chebi:58779), C14H25N4O11P2, charge -1, SMILES C[N+](C)(C)CCOP(=O)([O-])OP(=O)([O-])OC[C@H]1O[C@@H](N2C=CC(N)=NC2=O)[C@H](O)[C@@H]1O
- Phosphatidyl choline(plasmodium,C16:0,C18:0) (MNXM1093826; biggM:pchol_pf_16_0_18_0)
- CMP (MNXM1103302; chebi:60377), C9H12N3O8P, charge -2, SMILES NC1=NC(=O)N([C@@H]2O[C@H](COP(=O)([O-])[O-])[C@@H](O)[C@H]2O)C=C1

The same reaction in each source database:
- BiGG: CMP C9H12N3O8P + H+ + Phosphatidyl choline(plasmodium,C16:0,C18:0) = CDPcholine C14H25N4O11P2 + Diacylglycerol(plasmodium,C16:0,C18:0)

Names: Choline phospho transferase(C16:0,C18:0)

Source identifiers: BiGG CEPTC_16_0_18_5
MetaNetX MNXR155199
